gcm2 (ZFIN:ZDB-GENE-050127-1)
Organism: Danio rerio
Type: Gene Ontology causal activity model

Annotated activities:
- gcm2 acts causally upstream of or within epidermal cell fate specification [PMID 19268451]
- gcm2 acts causally upstream of or within calcium ion homeostasis [PMID 24893788]
- gcm2 acts causally upstream of or within sodium ion homeostasis [PMID 23924428]
- gcm2 acts causally upstream of or within animal organ morphogenesis [PMID 15591343]
- gcm2 acts causally upstream of or within cartilage development [PMID 15327784]
Other statements:
- gcm2 (located in nucleus) [PMID 15581882]